KIF15: pathway-derived functional interactions
Reactome functional interaction network. Organism: Homo sapiens.

KIF15 acts on [activation] MAPK8.
KIF15 is functionally linked, without direction, to [same complex, shared input] ACTR10, ACTR1A, ARCN1, CAPZA1, CAPZA2, CAPZA3, CAPZB, COPA, COPB1, COPB2, COPE, COPG1, COPG2, COPZ1, COPZ2, DCTN1, DCTN2, DCTN3, DCTN4, DCTN5, DCTN6, KDELR1, KDELR2, KDELR3, NUMA1 VARIANT PROTEIN, RAB1B, SEC22B, SURF4, TMED10, TMED2, TMED3, TMED7, TMED9.
KIF15 is functionally linked, without direction, to [shared input] ACTR1B, BNIP1, DYNC1H1, DYNC1I1, DYNC1I2, DYNC1LI1, DYNC1LI2, DYNLL1, DYNLL2, HLA-DPA1, HLA-DPB1, HLA-DQA1, HLA-DQA2, HLA-DQB1, HLA-DQB2, HLA-DRA, HLA-DRB1, HLA-DRB3, HLA-DRB4, HLA-DRB5, NBAS, OSBPL1A, RAB7A, RILP, RINT1, SPTBN2, STX18, USE1, ZW10.